Reaction: 3-Deoxo-4b-deoxypaxilline (MNXM1100322) + formate (MNXM39) + NADP(+) (MNXM5) + H2O (WATER) = Paspaline B (MNXM1100343) + O2 (MNXM735438) + NADPH (MNXM738702)
Mass and charge balanced.

The same reaction in each source database:
- KEGG: Paspaline B + NADPH + H+ + Oxygen <=> 12-Demethyl-11,12-dehydropaspaline + NADP+ + H2O + Formate
- ModelSEED: NADPH + O2 + Paspaline B = H2O + NADP + Formate + 12-Demethyl-11,12-dehydropaspaline

Names: paspaline-B,NADPH:oxygen oxidoreductase
EC numbers: 1.14.13.-
Source identifiers: KEGG R10356, ModelSEED rxn40177
MetaNetX MNXR113709
